Oxidative phosphorylation in Agrobacterium tumefaciens (strain T37)

Class: Energy metabolism

Member: Cytochrome c oxidase subunit 1 homolog, gene fixN, UniProt P98055, EC 7.1.1.9
  4 Fe(II)-[cytochrome c] + O2 + 8 H(+)(in) = 4 Fe(III)-[cytochrome c] + 2 H2O + 4 H(+)(out) [RHEA:11436]
  Cofactors: Cu(2+), heme b
  Location: Cell membrane; Multi-pass membrane protein
